Organism: Bos taurus

Pathways
De Novo Triacylglycerol Biosynthesis TG(a-21:0/a-21:0/a-13:0) (SMP0110558); De Novo Triacylglycerol Biosynthesis TG(a-21:0/a-21:0/a-15:0) (SMP0110559); De Novo Triacylglycerol Biosynthesis TG(a-21:0/a-21:0/a-17:0) (SMP0110560); De Novo Triacylglycerol Biosynthesis TG(a-21:0/a-21:0/a-21:0) (SMP0110561); De Novo Triacylglycerol Biosynthesis TG(a-21:0/a-21:0/a-25:0) (SMP0110562); De Novo Triacylglycerol Biosynthesis TG(a-21:0/a-21:0/i-12:0) (SMP0110563); De Novo Triacylglycerol Biosynthesis TG(a-21:0/a-21:0/i-13:0) (SMP0110564); De Novo Triacylglycerol Biosynthesis TG(a-21:0/a-21:0/i-14:0) (SMP0110565); De Novo Triacylglycerol Biosynthesis TG(a-21:0/a-21:0/i-15:0) (SMP0110566); De Novo Triacylglycerol Biosynthesis TG(a-21:0/a-21:0/i-16:0) (SMP0110567); De Novo Triacylglycerol Biosynthesis TG(a-21:0/a-21:0/i-17:0) (SMP0110568); De Novo Triacylglycerol Biosynthesis TG(a-21:0/a-21:0/i-18:0) (SMP0110569); De Novo Triacylglycerol Biosynthesis TG(a-21:0/a-21:0/i-19:0) (SMP0110570); De Novo Triacylglycerol Biosynthesis TG(a-21:0/a-21:0/i-20:0) (SMP0110571); De Novo Triacylglycerol Biosynthesis TG(a-21:0/a-21:0/i-21:0) (SMP0110572); De Novo Triacylglycerol Biosynthesis TG(a-21:0/a-21:0/i-22:0) (SMP0110573); De Novo Triacylglycerol Biosynthesis TG(a-21:0/a-21:0/i-24:0) (SMP0110574); De Novo Triacylglycerol Biosynthesis TG(a-21:0/a-25:0/a-25:0) (SMP0110575); De Novo Triacylglycerol Biosynthesis TG(a-21:0/a-25:0/i-12:0) (SMP0110576); De Novo Triacylglycerol Biosynthesis TG(a-21:0/a-25:0/i-13:0) (SMP0110577); De Novo Triacylglycerol Biosynthesis TG(a-21:0/a-25:0/i-14:0) (SMP0110578); De Novo Triacylglycerol Biosynthesis TG(a-21:0/a-25:0/i-15:0) (SMP0110579); De Novo Triacylglycerol Biosynthesis TG(a-21:0/a-25:0/i-16:0) (SMP0110580); De Novo Triacylglycerol Biosynthesis TG(a-21:0/a-25:0/i-17:0) (SMP0110581); De Novo Triacylglycerol Biosynthesis TG(a-21:0/a-25:0/i-18:0) (SMP0110582); De Novo Triacylglycerol Biosynthesis TG(a-21:0/a-25:0/i-19:0) (SMP0110583); De Novo Triacylglycerol Biosynthesis TG(a-21:0/a-25:0/i-20:0) (SMP0110584); De Novo Triacylglycerol Biosynthesis TG(a-21:0/a-25:0/i-21:0) (SMP0110585); De Novo Triacylglycerol Biosynthesis TG(a-21:0/a-25:0/i-22:0) (SMP0110586); De Novo Triacylglycerol Biosynthesis TG(a-21:0/a-25:0/i-24:0) (SMP0110587); De Novo Triacylglycerol Biosynthesis TG(a-21:0/i-12:0/i-12:0) (SMP0110588); De Novo Triacylglycerol Biosynthesis TG(a-21:0/i-12:0/i-13:0) (SMP0110589); De Novo Triacylglycerol Biosynthesis TG(a-21:0/i-12:0/i-14:0) (SMP0110590); De Novo Triacylglycerol Biosynthesis TG(a-21:0/i-12:0/i-15:0) (SMP0110591); De Novo Triacylglycerol Biosynthesis TG(a-21:0/i-12:0/i-16:0) (SMP0110592); De Novo Triacylglycerol Biosynthesis TG(a-21:0/i-12:0/i-17:0) (SMP0110593); De Novo Triacylglycerol Biosynthesis TG(a-21:0/i-12:0/i-18:0) (SMP0110594); De Novo Triacylglycerol Biosynthesis TG(a-21:0/i-12:0/i-19:0) (SMP0110595); De Novo Triacylglycerol Biosynthesis TG(a-21:0/i-12:0/i-20:0) (SMP0110596); De Novo Triacylglycerol Biosynthesis TG(a-21:0/i-12:0/i-21:0) (SMP0110597); De Novo Triacylglycerol Biosynthesis TG(a-21:0/i-12:0/i-22:0) (SMP0110598); De Novo Triacylglycerol Biosynthesis TG(a-21:0/i-12:0/i-24:0) (SMP0110599); De Novo Triacylglycerol Biosynthesis TG(a-21:0/i-13:0/i-13:0) (SMP0110600); De Novo Triacylglycerol Biosynthesis TG(a-21:0/i-13:0/i-14:0) (SMP0110601); De Novo Triacylglycerol Biosynthesis TG(a-21:0/i-13:0/i-15:0) (SMP0110602); De Novo Triacylglycerol Biosynthesis TG(a-21:0/i-13:0/i-16:0) (SMP0110603); De Novo Triacylglycerol Biosynthesis TG(a-21:0/i-13:0/i-17:0) (SMP0110604); De Novo Triacylglycerol Biosynthesis TG(a-21:0/i-13:0/i-18:0) (SMP0110605); De Novo Triacylglycerol Biosynthesis TG(a-21:0/i-13:0/i-19:0) (SMP0110606); De Novo Triacylglycerol Biosynthesis TG(a-21:0/i-13:0/i-20:0) (SMP0110607); De Novo Triacylglycerol Biosynthesis TG(a-21:0/i-13:0/i-21:0) (SMP0110608); De Novo Triacylglycerol Biosynthesis TG(a-21:0/i-13:0/i-22:0) (SMP0110609); De Novo Triacylglycerol Biosynthesis TG(a-21:0/i-13:0/i-24:0) (SMP0110610); De Novo Triacylglycerol Biosynthesis TG(a-21:0/i-14:0/i-14:0) (SMP0110611); De Novo Triacylglycerol Biosynthesis TG(a-21:0/i-14:0/i-15:0) (SMP0110612); De Novo Triacylglycerol Biosynthesis TG(a-21:0/i-14:0/i-16:0) (SMP0110613); De Novo Triacylglycerol Biosynthesis TG(a-21:0/i-14:0/i-17:0) (SMP0110614); De Novo Triacylglycerol Biosynthesis TG(a-21:0/i-14:0/i-18:0) (SMP0110615); De Novo Triacylglycerol Biosynthesis TG(a-21:0/i-14:0/i-19:0) (SMP0110616); De Novo Triacylglycerol Biosynthesis TG(a-21:0/i-14:0/i-20:0) (SMP0110617); De Novo Triacylglycerol Biosynthesis TG(a-21:0/i-14:0/i-21:0) (SMP0110618); De Novo Triacylglycerol Biosynthesis TG(a-21:0/i-14:0/i-22:0) (SMP0110619); De Novo Triacylglycerol Biosynthesis TG(a-21:0/i-14:0/i-24:0) (SMP0110620); De Novo Triacylglycerol Biosynthesis TG(a-21:0/i-15:0/i-15:0) (SMP0110621); De Novo Triacylglycerol Biosynthesis TG(a-21:0/i-15:0/i-16:0) (SMP0110622); De Novo Triacylglycerol Biosynthesis TG(a-21:0/i-15:0/i-17:0) (SMP0110623); De Novo Triacylglycerol Biosynthesis TG(a-21:0/i-15:0/i-18:0) (SMP0110624); De Novo Triacylglycerol Biosynthesis TG(a-21:0/i-15:0/i-19:0) (SMP0110625); De Novo Triacylglycerol Biosynthesis TG(a-21:0/i-15:0/i-20:0) (SMP0110626); De Novo Triacylglycerol Biosynthesis TG(a-21:0/i-15:0/i-21:0) (SMP0110627); De Novo Triacylglycerol Biosynthesis TG(a-21:0/i-15:0/i-22:0) (SMP0110628); De Novo Triacylglycerol Biosynthesis TG(a-21:0/i-15:0/i-24:0) (SMP0110629); De Novo Triacylglycerol Biosynthesis TG(a-21:0/i-16:0/a-13:0) (SMP0110630); De Novo Triacylglycerol Biosynthesis TG(a-21:0/i-16:0/i-16:0) (SMP0110631); De Novo Triacylglycerol Biosynthesis TG(a-21:0/i-16:0/i-17:0) (SMP0110632); De Novo Triacylglycerol Biosynthesis TG(a-21:0/i-16:0/i-18:0) (SMP0110633); De Novo Triacylglycerol Biosynthesis TG(a-21:0/i-16:0/i-19:0) (SMP0110634); De Novo Triacylglycerol Biosynthesis TG(a-21:0/i-16:0/i-20:0) (SMP0110635); De Novo Triacylglycerol Biosynthesis TG(a-21:0/i-16:0/i-21:0) (SMP0110636); De Novo Triacylglycerol Biosynthesis TG(a-21:0/i-16:0/i-22:0) (SMP0110637); De Novo Triacylglycerol Biosynthesis TG(a-21:0/i-16:0/i-24:0) (SMP0110638); De Novo Triacylglycerol Biosynthesis TG(a-21:0/i-17:0/i-17:0) (SMP0110639); De Novo Triacylglycerol Biosynthesis TG(a-21:0/i-17:0/i-18:0) (SMP0110640); De Novo Triacylglycerol Biosynthesis TG(a-21:0/i-17:0/i-19:0) (SMP0110641); De Novo Triacylglycerol Biosynthesis TG(a-21:0/i-17:0/i-20:0) (SMP0110642); De Novo Triacylglycerol Biosynthesis TG(a-21:0/i-17:0/i-21:0) (SMP0110643); De Novo Triacylglycerol Biosynthesis TG(a-21:0/i-17:0/i-22:0) (SMP0110644); De Novo Triacylglycerol Biosynthesis TG(a-21:0/i-17:0/i-24:0) (SMP0110645); De Novo Triacylglycerol Biosynthesis TG(a-21:0/i-18:0/i-18:0) (SMP0110646); De Novo Triacylglycerol Biosynthesis TG(a-21:0/i-18:0/i-19:0) (SMP0110647); De Novo Triacylglycerol Biosynthesis TG(a-21:0/i-18:0/i-20:0) (SMP0110648); De Novo Triacylglycerol Biosynthesis TG(a-21:0/i-18:0/i-21:0) (SMP0110649); De Novo Triacylglycerol Biosynthesis TG(a-21:0/i-18:0/i-22:0) (SMP0110650); De Novo Triacylglycerol Biosynthesis TG(a-21:0/i-18:0/i-24:0) (SMP0110651); De Novo Triacylglycerol Biosynthesis TG(a-21:0/i-19:0/i-19:0) (SMP0110652); De Novo Triacylglycerol Biosynthesis TG(a-21:0/i-19:0/i-20:0) (SMP0110653); De Novo Triacylglycerol Biosynthesis TG(a-21:0/i-19:0/i-21:0) (SMP0110654); De Novo Triacylglycerol Biosynthesis TG(a-21:0/i-19:0/i-22:0) (SMP0110655); De Novo Triacylglycerol Biosynthesis TG(a-21:0/i-19:0/i-24:0) (SMP0110656); De Novo Triacylglycerol Biosynthesis TG(a-21:0/i-20:0/i-20:0) (SMP0110657); De Novo Triacylglycerol Biosynthesis TG(a-21:0/i-20:0/i-21:0) (SMP0110658); De Novo Triacylglycerol Biosynthesis TG(a-21:0/i-20:0/i-22:0) (SMP0110659); De Novo Triacylglycerol Biosynthesis TG(a-21:0/i-20:0/i-24:0) (SMP0110660); De Novo Triacylglycerol Biosynthesis TG(a-21:0/i-21:0/i-21:0) (SMP0110661); De Novo Triacylglycerol Biosynthesis TG(a-21:0/i-21:0/i-22:0) (SMP0110662); De Novo Triacylglycerol Biosynthesis TG(a-21:0/i-21:0/i-24:0) (SMP0110663); De Novo Triacylglycerol Biosynthesis TG(a-21:0/i-22:0/i-22:0) (SMP0110664); De Novo Triacylglycerol Biosynthesis TG(a-21:0/i-22:0/i-24:0) (SMP0110665); De Novo Triacylglycerol Biosynthesis TG(a-21:0/i-24:0/i-24:0) (SMP0110666); De Novo Triacylglycerol Biosynthesis TG(a-25:0/12:0/12:0) (SMP0110667); De Novo Triacylglycerol Biosynthesis TG(a-25:0/12:0/13:0) (SMP0110668); De Novo Triacylglycerol Biosynthesis TG(a-25:0/12:0/14:0) (SMP0110669); De Novo Triacylglycerol Biosynthesis TG(a-25:0/12:0/15:0) (SMP0110670); De Novo Triacylglycerol Biosynthesis TG(a-25:0/12:0/16:0) (SMP0110671); De Novo Triacylglycerol Biosynthesis TG(a-25:0/12:0/17:0) (SMP0110672); De Novo Triacylglycerol Biosynthesis TG(a-25:0/12:0/18:0) (SMP0110673); De Novo Triacylglycerol Biosynthesis TG(a-25:0/12:0/a-13:0) (SMP0110674); De Novo Triacylglycerol Biosynthesis TG(a-25:0/12:0/a-15:0) (SMP0110675); De Novo Triacylglycerol Biosynthesis TG(a-25:0/12:0/a-17:0) (SMP0110676); De Novo Triacylglycerol Biosynthesis TG(a-25:0/12:0/i-12:0) (SMP0110677); De Novo Triacylglycerol Biosynthesis TG(a-25:0/12:0/i-13:0) (SMP0110678); De Novo Triacylglycerol Biosynthesis TG(a-25:0/12:0/i-14:0) (SMP0110679); De Novo Triacylglycerol Biosynthesis TG(a-25:0/12:0/i-15:0) (SMP0110680); De Novo Triacylglycerol Biosynthesis TG(a-25:0/12:0/i-16:0) (SMP0110681); De Novo Triacylglycerol Biosynthesis TG(a-25:0/12:0/i-17:0) (SMP0110682); De Novo Triacylglycerol Biosynthesis TG(a-25:0/12:0/i-18:0) (SMP0110683); De Novo Triacylglycerol Biosynthesis TG(a-25:0/12:0/i-19:0) (SMP0110684); De Novo Triacylglycerol Biosynthesis TG(a-25:0/12:0/i-20:0) (SMP0110685); De Novo Triacylglycerol Biosynthesis TG(a-25:0/12:0/i-21:0) (SMP0110686); De Novo Triacylglycerol Biosynthesis TG(a-25:0/12:0/i-22:0) (SMP0110687); De Novo Triacylglycerol Biosynthesis TG(a-25:0/12:0/i-24:0) (SMP0110688); De Novo Triacylglycerol Biosynthesis TG(a-25:0/13:0/13:0) (SMP0110689); De Novo Triacylglycerol Biosynthesis TG(a-25:0/13:0/14:0) (SMP0110690); De Novo Triacylglycerol Biosynthesis TG(a-25:0/13:0/15:0) (SMP0110691); De Novo Triacylglycerol Biosynthesis TG(a-25:0/13:0/16:0) (SMP0110692); De Novo Triacylglycerol Biosynthesis TG(a-25:0/13:0/17:0) (SMP0110693); De Novo Triacylglycerol Biosynthesis TG(a-25:0/13:0/18:0) (SMP0110694); De Novo Triacylglycerol Biosynthesis TG(a-25:0/13:0/a-13:0) (SMP0110695); De Novo Triacylglycerol Biosynthesis TG(a-25:0/13:0/a-15:0) (SMP0110696); De Novo Triacylglycerol Biosynthesis TG(a-25:0/13:0/a-17:0) (SMP0110697); De Novo Triacylglycerol Biosynthesis TG(a-25:0/13:0/i-12:0) (SMP0110698); De Novo Triacylglycerol Biosynthesis TG(a-25:0/13:0/i-13:0) (SMP0110699); De Novo Triacylglycerol Biosynthesis TG(a-25:0/13:0/i-14:0) (SMP0110700); De Novo Triacylglycerol Biosynthesis TG(a-25:0/13:0/i-15:0) (SMP0110701); De Novo Triacylglycerol Biosynthesis TG(a-25:0/13:0/i-16:0) (SMP0110702); De Novo Triacylglycerol Biosynthesis TG(a-25:0/13:0/i-17:0) (SMP0110703); De Novo Triacylglycerol Biosynthesis TG(a-25:0/13:0/i-18:0) (SMP0110704); De Novo Triacylglycerol Biosynthesis TG(a-25:0/13:0/i-19:0) (SMP0110705); De Novo Triacylglycerol Biosynthesis TG(a-25:0/13:0/i-20:0) (SMP0110706); De Novo Triacylglycerol Biosynthesis TG(a-25:0/13:0/i-21:0) (SMP0110707); De Novo Triacylglycerol Biosynthesis TG(a-25:0/13:0/i-22:0) (SMP0110708); De Novo Triacylglycerol Biosynthesis TG(a-25:0/13:0/i-24:0) (SMP0110709); De Novo Triacylglycerol Biosynthesis TG(a-25:0/14:0/14:0) (SMP0110710); De Novo Triacylglycerol Biosynthesis TG(a-25:0/14:0/15:0) (SMP0110711); De Novo Triacylglycerol Biosynthesis TG(a-25:0/14:0/16:0) (SMP0110712); De Novo Triacylglycerol Biosynthesis TG(a-25:0/14:0/17:0) (SMP0110713); De Novo Triacylglycerol Biosynthesis TG(a-25:0/14:0/18:0) (SMP0110714); De Novo Triacylglycerol Biosynthesis TG(a-25:0/14:0/a-13:0) (SMP0110715); De Novo Triacylglycerol Biosynthesis TG(a-25:0/14:0/a-15:0) (SMP0110716); De Novo Triacylglycerol Biosynthesis TG(a-25:0/14:0/a-17:0) (SMP0110717); De Novo Triacylglycerol Biosynthesis TG(a-25:0/14:0/i-12:0) (SMP0110718); De Novo Triacylglycerol Biosynthesis TG(a-25:0/14:0/i-13:0) (SMP0110719); De Novo Triacylglycerol Biosynthesis TG(a-25:0/14:0/i-14:0) (SMP0110720); De Novo Triacylglycerol Biosynthesis TG(a-25:0/14:0/i-15:0) (SMP0110721); De Novo Triacylglycerol Biosynthesis TG(a-25:0/14:0/i-16:0) (SMP0110722); De Novo Triacylglycerol Biosynthesis TG(a-25:0/14:0/i-17:0) (SMP0110723); De Novo Triacylglycerol Biosynthesis TG(a-25:0/14:0/i-18:0) (SMP0110724); De Novo Triacylglycerol Biosynthesis TG(a-25:0/14:0/i-19:0) (SMP0110725); De Novo Triacylglycerol Biosynthesis TG(a-25:0/14:0/i-20:0) (SMP0110726); De Novo Triacylglycerol Biosynthesis TG(a-25:0/14:0/i-21:0) (SMP0110727); De Novo Triacylglycerol Biosynthesis TG(a-25:0/14:0/i-22:0) (SMP0110728); De Novo Triacylglycerol Biosynthesis TG(a-25:0/14:0/i-24:0) (SMP0110729); De Novo Triacylglycerol Biosynthesis TG(a-25:0/15:0/15:0) (SMP0110730); De Novo Triacylglycerol Biosynthesis TG(a-25:0/15:0/16:0) (SMP0110731); De Novo Triacylglycerol Biosynthesis TG(a-25:0/15:0/17:0) (SMP0110732); De Novo Triacylglycerol Biosynthesis TG(a-25:0/15:0/18:0) (SMP0110733); De Novo Triacylglycerol Biosynthesis TG(a-25:0/15:0/a-13:0) (SMP0110734); De Novo Triacylglycerol Biosynthesis TG(a-25:0/15:0/a-15:0) (SMP0110735); De Novo Triacylglycerol Biosynthesis TG(a-25:0/15:0/a-17:0) (SMP0110736); De Novo Triacylglycerol Biosynthesis TG(a-25:0/15:0/i-12:0) (SMP0110737); De Novo Triacylglycerol Biosynthesis TG(a-25:0/15:0/i-13:0) (SMP0110738); De Novo Triacylglycerol Biosynthesis TG(a-25:0/15:0/i-14:0) (SMP0110739); De Novo Triacylglycerol Biosynthesis TG(a-25:0/15:0/i-15:0) (SMP0110740); De Novo Triacylglycerol Biosynthesis TG(a-25:0/15:0/i-16:0) (SMP0110741); De Novo Triacylglycerol Biosynthesis TG(a-25:0/15:0/i-17:0) (SMP0110742); De Novo Triacylglycerol Biosynthesis TG(a-25:0/15:0/i-18:0) (SMP0110743); De Novo Triacylglycerol Biosynthesis TG(a-25:0/15:0/i-19:0) (SMP0110744); De Novo Triacylglycerol Biosynthesis TG(a-25:0/15:0/i-20:0) (SMP0110745); De Novo Triacylglycerol Biosynthesis TG(a-25:0/15:0/i-21:0) (SMP0110746); De Novo Triacylglycerol Biosynthesis TG(a-25:0/15:0/i-22:0) (SMP0110747); De Novo Triacylglycerol Biosynthesis TG(a-25:0/15:0/i-24:0) (SMP0110748); De Novo Triacylglycerol Biosynthesis TG(a-25:0/16:0/16:0) (SMP0110749); De Novo Triacylglycerol Biosynthesis TG(a-25:0/16:0/17:0) (SMP0110750); De Novo Triacylglycerol Biosynthesis TG(a-25:0/16:0/18:0) (SMP0110751); De Novo Triacylglycerol Biosynthesis TG(a-25:0/16:0/a-13:0) (SMP0110752); De Novo Triacylglycerol Biosynthesis TG(a-25:0/16:0/a-15:0) (SMP0110753); De Novo Triacylglycerol Biosynthesis TG(a-25:0/16:0/a-17:0) (SMP0110754); De Novo Triacylglycerol Biosynthesis TG(a-25:0/16:0/i-12:0) (SMP0110755); De Novo Triacylglycerol Biosynthesis TG(a-25:0/16:0/i-13:0) (SMP0110756); De Novo Triacylglycerol Biosynthesis TG(a-25:0/16:0/i-14:0) (SMP0110757); De Novo Triacylglycerol Biosynthesis TG(a-25:0/16:0/i-15:0) (SMP0110758); De Novo Triacylglycerol Biosynthesis TG(a-25:0/16:0/i-16:0) (SMP0110759); De Novo Triacylglycerol Biosynthesis TG(a-25:0/16:0/i-17:0) (SMP0110760); De Novo Triacylglycerol Biosynthesis TG(a-25:0/16:0/i-18:0) (SMP0110761); De Novo Triacylglycerol Biosynthesis TG(a-25:0/16:0/i-19:0) (SMP0110762); De Novo Triacylglycerol Biosynthesis TG(a-25:0/16:0/i-20:0) (SMP0110763); De Novo Triacylglycerol Biosynthesis TG(a-25:0/16:0/i-21:0) (SMP0110764); De Novo Triacylglycerol Biosynthesis TG(a-25:0/16:0/i-22:0) (SMP0110765); De Novo Triacylglycerol Biosynthesis TG(a-25:0/16:0/i-24:0) (SMP0110766); De Novo Triacylglycerol Biosynthesis TG(a-25:0/17:0/17:0) (SMP0110767); De Novo Triacylglycerol Biosynthesis TG(a-25:0/17:0/18:0) (SMP0110768); De Novo Triacylglycerol Biosynthesis TG(a-25:0/17:0/a-13:0) (SMP0110769); De Novo Triacylglycerol Biosynthesis TG(a-25:0/17:0/a-15:0) (SMP0110770); De Novo Triacylglycerol Biosynthesis TG(a-25:0/17:0/a-17:0) (SMP0110771); De Novo Triacylglycerol Biosynthesis TG(a-25:0/17:0/i-12:0) (SMP0110772); De Novo Triacylglycerol Biosynthesis TG(a-25:0/17:0/i-13:0) (SMP0110773); De Novo Triacylglycerol Biosynthesis TG(a-25:0/17:0/i-14:0) (SMP0110774); De Novo Triacylglycerol Biosynthesis TG(a-25:0/17:0/i-15:0) (SMP0110775); De Novo Triacylglycerol Biosynthesis TG(a-25:0/17:0/i-16:0) (SMP0110776); De Novo Triacylglycerol Biosynthesis TG(a-25:0/17:0/i-17:0) (SMP0110777); De Novo Triacylglycerol Biosynthesis TG(a-25:0/17:0/i-18:0) (SMP0110778); De Novo Triacylglycerol Biosynthesis TG(a-25:0/17:0/i-19:0) (SMP0110779); De Novo Triacylglycerol Biosynthesis TG(a-25:0/17:0/i-20:0) (SMP0110780); De Novo Triacylglycerol Biosynthesis TG(a-25:0/17:0/i-21:0) (SMP0110781); De Novo Triacylglycerol Biosynthesis TG(a-25:0/17:0/i-22:0) (SMP0110782); De Novo Triacylglycerol Biosynthesis TG(a-25:0/17:0/i-24:0) (SMP0110783); De Novo Triacylglycerol Biosynthesis TG(a-25:0/18:0/18:0) (SMP0110784); De Novo Triacylglycerol Biosynthesis TG(a-25:0/18:0/a-13:0) (SMP0110785); De Novo Triacylglycerol Biosynthesis TG(a-25:0/18:0/a-15:0) (SMP0110786); De Novo Triacylglycerol Biosynthesis TG(a-25:0/18:0/a-17:0) (SMP0110787); De Novo Triacylglycerol Biosynthesis TG(a-25:0/18:0/i-12:0) (SMP0110788); De Novo Triacylglycerol Biosynthesis TG(a-25:0/18:0/i-13:0) (SMP0110789); De Novo Triacylglycerol Biosynthesis TG(a-25:0/18:0/i-14:0) (SMP0110790); De Novo Triacylglycerol Biosynthesis TG(a-25:0/18:0/i-15:0) (SMP0110791); De Novo Triacylglycerol Biosynthesis TG(a-25:0/18:0/i-16:0) (SMP0110792); De Novo Triacylglycerol Biosynthesis TG(a-25:0/18:0/i-17:0) (SMP0110793); De Novo Triacylglycerol Biosynthesis TG(a-25:0/18:0/i-18:0) (SMP0110794); De Novo Triacylglycerol Biosynthesis TG(a-25:0/18:0/i-19:0) (SMP0110795); De Novo Triacylglycerol Biosynthesis TG(a-25:0/18:0/i-20:0) (SMP0110796); De Novo Triacylglycerol Biosynthesis TG(a-25:0/18:0/i-21:0) (SMP0110797); De Novo Triacylglycerol Biosynthesis TG(a-25:0/18:0/i-22:0) (SMP0110798); De Novo Triacylglycerol Biosynthesis TG(a-25:0/18:0/i-24:0) (SMP0110799); De Novo Triacylglycerol Biosynthesis TG(a-25:0/a-13:0/a-13:0) (SMP0110800); De Novo Triacylglycerol Biosynthesis TG(a-25:0/a-13:0/a-15:0) (SMP0110801); De Novo Triacylglycerol Biosynthesis TG(a-25:0/a-13:0/a-17:0) (SMP0110802); De Novo Triacylglycerol Biosynthesis TG(a-25:0/a-13:0/i-12:0) (SMP0110803); De Novo Triacylglycerol Biosynthesis TG(a-25:0/a-13:0/i-13:0) (SMP0110804); De Novo Triacylglycerol Biosynthesis TG(a-25:0/a-13:0/i-14:0) (SMP0110805); De Novo Triacylglycerol Biosynthesis TG(a-25:0/a-13:0/i-15:0) (SMP0110806); De Novo Triacylglycerol Biosynthesis TG(a-25:0/a-13:0/i-16:0) (SMP0110807); De Novo Triacylglycerol Biosynthesis TG(a-25:0/a-13:0/i-17:0) (SMP0110808); De Novo Triacylglycerol Biosynthesis TG(a-25:0/a-13:0/i-18:0) (SMP0110809); De Novo Triacylglycerol Biosynthesis TG(a-25:0/a-13:0/i-19:0) (SMP0110810); De Novo Triacylglycerol Biosynthesis TG(a-25:0/a-13:0/i-20:0) (SMP0110811); De Novo Triacylglycerol Biosynthesis TG(a-25:0/a-13:0/i-21:0) (SMP0110812); De Novo Triacylglycerol Biosynthesis TG(a-25:0/a-13:0/i-22:0) (SMP0110813); De Novo Triacylglycerol Biosynthesis TG(a-25:0/a-13:0/i-24:0) (SMP0110814); De Novo Triacylglycerol Biosynthesis TG(a-25:0/a-15:0/a-15:0) (SMP0110815); De Novo Triacylglycerol Biosynthesis TG(a-25:0/a-15:0/a-17:0) (SMP0110816); De Novo Triacylglycerol Biosynthesis TG(a-25:0/a-15:0/i-12:0) (SMP0110817); De Novo Triacylglycerol Biosynthesis TG(a-25:0/a-15:0/i-13:0) (SMP0110818); De Novo Triacylglycerol Biosynthesis TG(a-25:0/a-15:0/i-14:0) (SMP0110819); De Novo Triacylglycerol Biosynthesis TG(a-25:0/a-15:0/i-15:0) (SMP0110820); De Novo Triacylglycerol Biosynthesis TG(a-25:0/a-15:0/i-16:0) (SMP0110821); De Novo Triacylglycerol Biosynthesis TG(a-25:0/a-15:0/i-17:0) (SMP0110822); De Novo Triacylglycerol Biosynthesis TG(a-25:0/a-15:0/i-18:0) (SMP0110823); De Novo Triacylglycerol Biosynthesis TG(a-25:0/a-15:0/i-19:0) (SMP0110824); De Novo Triacylglycerol Biosynthesis TG(a-25:0/a-15:0/i-20:0) (SMP0110825); De Novo Triacylglycerol Biosynthesis TG(a-25:0/a-15:0/i-21:0) (SMP0110826); De Novo Triacylglycerol Biosynthesis TG(a-25:0/a-15:0/i-22:0) (SMP0110827); De Novo Triacylglycerol Biosynthesis TG(a-25:0/a-15:0/i-24:0) (SMP0110828); De Novo Triacylglycerol Biosynthesis TG(a-25:0/a-17:0/a-17:0) (SMP0110829); De Novo Triacylglycerol Biosynthesis TG(a-25:0/a-17:0/i-12:0) (SMP0110830); De Novo Triacylglycerol Biosynthesis TG(a-25:0/a-17:0/i-13:0) (SMP0110831); De Novo Triacylglycerol Biosynthesis TG(a-25:0/a-17:0/i-14:0) (SMP0110832); De Novo Triacylglycerol Biosynthesis TG(a-25:0/a-17:0/i-15:0) (SMP0110833); De Novo Triacylglycerol Biosynthesis TG(a-25:0/a-17:0/i-16:0) (SMP0110834); De Novo Triacylglycerol Biosynthesis TG(a-25:0/a-17:0/i-17:0) (SMP0110835); De Novo Triacylglycerol Biosynthesis TG(a-25:0/a-17:0/i-18:0) (SMP0110836); De Novo Triacylglycerol Biosynthesis TG(a-25:0/a-17:0/i-19:0) (SMP0110837); De Novo Triacylglycerol Biosynthesis TG(a-25:0/a-17:0/i-20:0) (SMP0110838); De Novo Triacylglycerol Biosynthesis TG(a-25:0/a-17:0/i-21:0) (SMP0110839); De Novo Triacylglycerol Biosynthesis TG(a-25:0/a-17:0/i-22:0) (SMP0110840); De Novo Triacylglycerol Biosynthesis TG(a-25:0/a-17:0/i-24:0) (SMP0110841); De Novo Triacylglycerol Biosynthesis TG(a-25:0/a-25:0/10:0) (SMP0110842); De Novo Triacylglycerol Biosynthesis TG(a-25:0/a-25:0/12:0) (SMP0110843); De Novo Triacylglycerol Biosynthesis TG(a-25:0/a-25:0/13:0) (SMP0110844); De Novo Triacylglycerol Biosynthesis TG(a-25:0/a-25:0/14:0) (SMP0110845); De Novo Triacylglycerol Biosynthesis TG(a-25:0/a-25:0/15:0) (SMP0110846); De Novo Triacylglycerol Biosynthesis TG(a-25:0/a-25:0/16:0) (SMP0110847); De Novo Triacylglycerol Biosynthesis TG(a-25:0/a-25:0/17:0) (SMP0110848); De Novo Triacylglycerol Biosynthesis TG(a-25:0/a-25:0/18:0) (SMP0110849); De Novo Triacylglycerol Biosynthesis TG(a-25:0/a-25:0/a-13:0) (SMP0110850); De Novo Triacylglycerol Biosynthesis TG(a-25:0/a-25:0/a-15:0) (SMP0110851); De Novo Triacylglycerol Biosynthesis TG(a-25:0/a-25:0/a-17:0) (SMP0110852); De Novo Triacylglycerol Biosynthesis TG(a-25:0/a-25:0/a-25:0) (SMP0110853); De Novo Triacylglycerol Biosynthesis TG(a-25:0/a-25:0/i-12:0) (SMP0110854); De Novo Triacylglycerol Biosynthesis TG(a-25:0/a-25:0/i-13:0) (SMP0110855); De Novo Triacylglycerol Biosynthesis TG(a-25:0/a-25:0/i-14:0) (SMP0110856); De Novo Triacylglycerol Biosynthesis TG(a-25:0/a-25:0/i-15:0) (SMP0110857); De Novo Triacylglycerol Biosynthesis TG(a-25:0/a-25:0/i-16:0) (SMP0110858); De Novo Triacylglycerol Biosynthesis TG(a-25:0/a-25:0/i-17:0) (SMP0110859); De Novo Triacylglycerol Biosynthesis TG(a-25:0/a-25:0/i-18:0) (SMP0110860); De Novo Triacylglycerol Biosynthesis TG(a-25:0/a-25:0/i-19:0) (SMP0110861); De Novo Triacylglycerol Biosynthesis TG(a-25:0/a-25:0/i-20:0) (SMP0110862); De Novo Triacylglycerol Biosynthesis TG(a-25:0/a-25:0/i-21:0) (SMP0110863); De Novo Triacylglycerol Biosynthesis TG(a-25:0/a-25:0/i-22:0) (SMP0110864); De Novo Triacylglycerol Biosynthesis TG(a-25:0/a-25:0/i-24:0) (SMP0110865); De Novo Triacylglycerol Biosynthesis TG(a-25:0/i-12:0/i-12:0) (SMP0110866); De Novo Triacylglycerol Biosynthesis TG(a-25:0/i-12:0/i-13:0) (SMP0110867); De Novo Triacylglycerol Biosynthesis TG(a-25:0/i-12:0/i-14:0) (SMP0110868); De Novo Triacylglycerol Biosynthesis TG(a-25:0/i-12:0/i-15:0) (SMP0110869); De Novo Triacylglycerol Biosynthesis TG(a-25:0/i-12:0/i-16:0) (SMP0110870); De Novo Triacylglycerol Biosynthesis TG(a-25:0/i-12:0/i-17:0) (SMP0110871); De Novo Triacylglycerol Biosynthesis TG(a-25:0/i-12:0/i-18:0) (SMP0110872); De Novo Triacylglycerol Biosynthesis TG(a-25:0/i-12:0/i-19:0) (SMP0110873); De Novo Triacylglycerol Biosynthesis TG(a-25:0/i-12:0/i-20:0) (SMP0110874); De Novo Triacylglycerol Biosynthesis TG(a-25:0/i-12:0/i-21:0) (SMP0110875); De Novo Triacylglycerol Biosynthesis TG(a-25:0/i-12:0/i-22:0) (SMP0110876); De Novo Triacylglycerol Biosynthesis TG(a-25:0/i-12:0/i-24:0) (SMP0110877)

Protein: Dihydroxyacetone phosphate acyltransferase (gene GNPAT, UniProt A4IF87, BMDBP00212) (part 43 of 47)